MNXR192508: reaction in the MetaNetX namespace

Reaction: alpha-maltotriose (MNXM1104527) + beta-maltose (MNXM1106001) = alpha-maltotetraose (MNXM1104617) + beta-D-glucose (MNXM1364060)
Mass and charge balanced.
Compounds:
- alpha-maltotriose (MNXM1104527; chebi:27931), C18H32O16, charge 0, SMILES OC[C@H]1O[C@H](O[C@H]2[C@H](O)[C@@H](O)[C@@H](O[C@H]3[C@H](O)[C@@H](O)[C@@H](O)O[C@@H]3CO)O[C@@H]2CO)[C@H](O)[C@@H](O)[C@@H]1O
- beta-maltose (MNXM1106001; chebi:18147), C12H22O11, charge 0, SMILES OC[C@H]1O[C@H](O[C@H]2[C@H](O)[C@@H](O)[C@H](O)O[C@@H]2CO)[C@H](O)[C@@H](O)[C@@H]1O
- alpha-maltotetraose (MNXM1104617; chebi:61988), C24H42O21, charge 0, SMILES OC[C@H]1O[C@H](O[C@H]2[C@H](O)[C@@H](O)[C@@H](O[C@H]3[C@H](O)[C@@H](O)[C@@H](O[C@H]4[C@H](O)[C@@H](O)[C@@H](O)O[C@@H]4CO)O[C@@H]3CO)O[C@@H]2CO)[C@H](O)[C@@H](O)[C@@H]1O
- beta-D-glucose (MNXM1364060; chebi:15903), C6H12O6, charge 0, SMILES OC[C@H]1O[C@@H](O)[C@H](O)[C@@H](O)[C@@H]1O

The same reaction in each source database:
- Rhea 29615: alpha-maltotriose + beta-maltose = alpha-maltotetraose + beta-D-glucose
